Gut Microbiota tryptophan metabolism: Regulation of intestinal transit by 5-hydroxy-L-tryptophan(Human-E.coli)
Organism: Homo sapiens, Escherichia coli K-12
Type: Gene Ontology causal activity model

Activities:
1. tryptophan 5-monooxygenase activity, enabled by TPH1 [GO_REF:0000024]
   L-tryptophan zwitterion => 5-hydroxy-L-tryptophan zwitterion [GO_REF:0000033]
   occurs in: cytosol (part of type EC enteroendocrine cell) [GO_REF:0000024]
   part of: serotonin biosynthetic process [GO_REF:0000024]
2. 5-hydroxy-L-tryptophan decarboxylase activity, enabled by DDC [PMID 16338639]
   5-hydroxy-L-tryptophan zwitterion => serotonin(1+) (located in extracellular region) [PMID 16338639]
   occurs in: cytoplasm (part of type EC enteroendocrine cell) [GO_REF:0000033]
   part of: serotonin biosynthetic process [GO_REF:0000033]
   small-molecule activator (+): 5-hydroxyindole
3. tryptophanase activity, enabled by TnaA [PMID 33481771]
   5-hydroxy-L-tryptophan zwitterion => 5-hydroxyindole [PMID 33481771]
   part of: indole metabolic process [PMID 33481771]
4. calcium channel activity, enabled by L-type voltage-gated calcium channel complex [PMID 33481771]
   occurs in: plasma membrane (part of smooth muscle cell of colon) [PMID 33481771]
   part of: calcium ion import into cytosol (part of large intestinal transit) [PMID 33481771]
   small-molecule activator (+): 5-hydroxyindole
5. serotonin receptor activity, enabled by HTR4 [PMID 33481771]
   occurs in: plasma membrane (part of smooth muscle cell of colon) [PMID 33481771]
   part of: large intestinal transit [PMID 33481771]
   small-molecule activator (+): serotonin(1+) (located in extracellular region)

Gene products: DDC, HTR4, TPH1, TnaA